# GalR regulon

Organism: Shewanella woodyi ATCC 51908
Source: RegPrecise 3
Regulator type: Transcription factor
Regulation mode: repressor
Size: 4 genes in 2 operons
Method: comparative genomics reconstruction; positions are relative to the first gene's start codon

Regulated operons:
Operon galT2-galK2-galP2
  Site: AAATGGAAACGTTTACATTT at -51 (score 5.8)
  galT2 (Swoo_2084): Galactose-1-phosphate uridylyltransferase (EC 2.7.7.10)
  galK2 (Swoo_2085): Galactokinase (EC 2.7.1.6)
  galP2 (Swoo_2086): Predicted sodium-dependent galactose transporter
Operon galR
  Site: TAATGTAAACGTTATCTTAT at -18 (score 4.9)
  galR (Swoo_2083): galactose utilization repressor, LacI family

Biological process: Galactose utilization
Effector: Galactose
Regulator family: LacI
Regulator locus tag: Swoo_2083
Regulog: GalR - Shewanellaceae
